Organism: Homo sapiens

Steps, following the curated links (steps without a link are placed after those that make their inputs):

(1) PARK2 autoubiquitinates
PolyUb + PRKN → polyUb-PARK2 (PRKN)
Takes place in: cytosol
Catalysed by: PRKN, ubiquitin protein ligase activity (EC 2.3.2.-)
Ubiquitin conjugates linked via lysine-48 (K48) target substrates to the proteasome, whereas those linked via any of the six other ubiquitin lysines can alter the function of the modified protein without leading to degradation. Parkin (PARK2) was found to autoubiquitinate itself predominantly via K6, K27, K29 and K63-linked ubiquitination, rather than via K48 (Durcan et al. 2011).
Where:
  PolyUb = any of K6polyUb, K11polyUb, K48-polyubiquitin, K63polyUb, K27polyUb, K29polyUb, K33polyUb
  polyUb-PARK2 (PRKN): with ubiquitinylated lysine
PMID: 20940148
Leads to: step 2

(2) ATXN3 binds polyUb-PARK2
ATXN3 + polyUb-PARK2 (PRKN) → ATXN3:polyUb-PARK2
Takes place in: cytosol
Ataxin-3 (ATXN3) binds to poly-ubiquitinated Parkin (PARK2) but not unubiquitinated or mono-ubiquitinated PARK2 (Durcan et al. 2011).
Where:
  ATXN3:polyUb-PARK2 = complex of ATXN3, polyUb-PARK2 (PRKN)
PMID: 20940148
Leads to: step 3

(3) ATXN3 deubiquitinates polyUb-PARK2
ATXN3:polyUb-PARK2 + H2O → PolyUb + ATXN3:PARK2
Takes place in: cytosol
Catalysed by: ATXN3:polyUb-PARK2, cysteine-type deubiquitinase activity (active unit: ATXN3) (EC 3.4.19.12)
Ataxin-3 (ATXN3) deubiquitinates the C-terminus of PARK2 (Parkin) (Winborn et al. 2008, Durcan et al. 2011). This promotes the degradation of PARK2.
An unstable CAG trinucleotide repeat expansion in the ATXN3 gene leads to elongation of the polyglutamine (polyQ) tract within the ATXN3 protein, and is believed to be the cause of Machado-Joseph disease (MJD) or spinocerebellar ataxia type 3 (SCA3), the most common dominantly inherited form of ataxia (Martins et al. 2007). Both wild-type and polyQ-expanded ATXN3 can deubiquitinate PARK2, regardless of the lysine residue used to assemble poly-Ub chains. The polyQ-expanded ATXN3 deubiquitinates PARK2 more efficiently than wild-type ATXN3, but the mutant rather than the wild-type ATXN3 promoted the clearance of PARK2 via the autophagy pathway. This apparent contradiction may be due to increased removal of K27- and K29-linked Ub conjugates on PARK2 by the polyQ-expanded ATXN3; Ub conjugates linked in this manner to PARK2 may protect it from autophagic degradation (Durcan et al. 2011).
Where:
  ATXN3:PARK2 = complex of ATXN3, PRKN
PMID: 18599482, 17923634, 20940148

(4) ATXN3 family cleave Ub chains
K63polyUb + H2O → K63-Ub + Short K63polyUb
Takes place in: cytosol
Catalysed by: ATXN3,ATXN3L,JOSD1,JOSD2, cysteine-type deubiquitinase activity (EC 3.4.19.12)
Ataxin-3 (ATXN3) has an N-terminal Josephin domain (JD) that is conserved within a family of around 4 ubiquitin proteases. ATXN3, the best studied, can bind long chains of lysine-63 (K63)-linked and K48-linked poly-ubiquitin (poly-Ub), but its activity is highest for ubiquitin chains with at least four molecules of ubiquitin. It preferentially cleaves linkages between ubiquitin molecules linked through K63 rather than K48 (Winborn et al. 2008). In effect this trims longer polyubiquitin chains down to approximately four residues (Burnett et al. 2003). The other three human JD-containing proteins also have demonstrated deubiquitinase (DUB) activity (Tzvetkov & Breuer 2007). In vitro ATXN3 kinetics are slow when compared to other well-studied deubiquitinating enzymes (Nicastro et al. 2010) but become much faster when ATXN3 is activated by VCP (Laco et al. 2012). JOSD1 partially localizes to the plasma membrane (Seki et al. 2013).
Where:
  K63-Ub = any of Ub-63-RPS27A, Ub-63-UBA52, Ub-63-UBB, Ub-139-UBB(77-152), Ub-215-UBB(153-228), Ub-63-UBC, Ub-139-UBC(77-152), Ub-215-UBC(153-228), Ub-291-UBC(229-304), Ub-367-UBC(305-380), Ub-443-UBC(381-456), Ub-519-UBC(457-532), Ub-595-UBC(533-608), Ub-671-UBC(609-684)
  Ub-63-RPS27A: with ubiquitinylated lysine at 63
  Ub-63-UBA52: with ubiquitinylated lysine at 63
  Ub-63-UBB: with ubiquitinylated lysine at 63
  Ub-139-UBB(77-152): with ubiquitinylated lysine at 139
  Ub-215-UBB(153-228): with ubiquitinylated lysine at 215
  Ub-63-UBC: with ubiquitinylated lysine at 63
  Ub-139-UBC(77-152): with ubiquitinylated lysine at 139
  Ub-215-UBC(153-228): with ubiquitinylated lysine at 215
  Ub-291-UBC(229-304): with ubiquitinylated lysine at 291
  Ub-367-UBC(305-380): with ubiquitinylated lysine at 367
  Ub-443-UBC(381-456): with ubiquitinylated lysine at 443
  Ub-519-UBC(457-532): with ubiquitinylated lysine at 519
  Ub-595-UBC(533-608): with ubiquitinylated lysine at 595
  Ub-671-UBC(609-684): with ubiquitinylated lysine at 671
  ATXN3,ATXN3L,JOSD1,JOSD2 = any of ATXN3, ATXN3L, JOSD1, JOSD2
PMID: 18599482, 22970133, 23625928, 14559776, 17696782, 20865150

(5) ATXN3 binds VCP
ATXN3 + VCP hexamer → ATXN3:VCP hexamer
Takes place in: nucleoplasm
Ataxin-3 (ATXN3) binds Valosin-containing protein (VCP) (Dos-Pepe et al. 2003), a 26S proteasome-associated multiubiquitin chain-targeting factor required for protein degradation by the ubiquitin-proteasome pathway (Dai & Li 2001). One of the functions of VCP is the regulation of misfolded endoplasmic reticulum (ER) proteins a process named ER-associated degradation (ERAD) (Zhong & Pittman 2006, Liu & Ye 2012). VCP increases the ubiquitinase activity of ATXN3 (Laco et al. 2012) and may act as an 'uncoupling factor' that transfers ubiquitinated substrates from RAD23 to ATXN3 (Doss-Pepe et al. 2003). In this model multiubiquitinated proteolytic substrates bind to RAD23 through its UBA domains, while VCP associates with ATXN3 at the proteasome. RAD23 plus substrate would bind to the proteasome (conceivably an ataxin-3-containing proteasome) via its UbL domain. VCP would transfer multiubiquitinated substrates from RAD23 to ATXN3 (Doss-Pepe et al. 2003). VCP is found as a component of abnormal protein aggregates (Hirabayashi et al. 2001) and has been identified as a modulator of polyglutamine-induced neurodegeneration (Higashiyama et al. 2002). Mutant ATXN3 with an expanded polyQ tract binds VCP more efficiently than wild-type ATXN3, interfering with the degradation of ubiquitinated substrates (Laco et al. 2012).
Where:
  VCP hexamer = complex of 6 VCP
  ATXN3:VCP hexamer = complex of ATXN3, VCP hexamer
PMID: 12944474, 11598795, 11483959, 22970133, 22812527, 12351637, 10915768, 11859409, 16822850

(6) ATXN3 binds RAD23
ATXN3 + RAD23 → ATXN3:RAD23
Takes place in: nucleoplasm
Ataxin-3 (ATXN3) is a ubiquitously-expressed deubiqutinating enzyme with important functions in the proteasomal protein degradation pathway and regulation of transcription.
ATXN3 interacts with RAD23A and RAD23B, multiubiquitin chain receptors involved in modulation of proteasomal degradation. RAD23 binds to Lysine-48-linked (K48) polyubiquitin chains, and with a lower affinity to K63-linked chains, in a length-dependent manner. RAD23 is proposed to bind simultaneously to the 26S proteasome and polyubiquitinated substrates, thereby assisting their delivery to the proteasome (Wang et al. 2000).
The C-terminus of ATXN3 contains a polyglutamine (PolyQ) region that, when mutationally expanded to over 52 glutamines, causes the protein to form aggregates that are a hallmark of the neurodegenerative disease spinocerebellar ataxia 3 (SCA3) (Kawaguchi et al. 1994, Evers et al. 2014).
Where:
  RAD23 = any of RAD23A, RAD23B
  ATXN3:RAD23 = complex of ATXN3, RAD23
PMID: 7874163, 24293103, 10915768

Members (12): ATXN3, ATXN3L, JOSD1, JOSD2, PRKN, RAD23A, RAD23B, RPS27A, UBA52, UBB, UBC, VCP

Pathway: Josephin domain DUBs
Reactome R-HSA-5689877

Parent pathway: Deubiquitination

The Josephin domain is present in four human DUBs: Ataxin-3 (ATXN3), ATXN3L, Josephin-1 (JOSD1) and JOSD2. All have been shown to possess DUB activity (Tzveltkov & Breuer 2007, Weeks et al. 2011). Josephin domain DUBs may specialize in distinguishing between polyubiquitin chains of different lengths (Eletr & Wilkinson 2014).
PMID: 21118805, 23845989, 17696782